Reaction: 2 NAD+ + H2O + GDPmannose <-> 2 NADH + 2 H+ + GDP-D-mannuronate (SABIO-RK)
Pathways: Amino sugar and nucleotide sugar metabolism; Biosynthesis of nucleotide sugars; Fructose and mannose metabolism; Metabolic pathways
KEGG Reaction: R00880